Pathway figure: Non-canonical signaling pathway of Shh
Paper: Smoothened Regulates Migration of Fibroblast-Like Synoviocytes in Rheumatoid Arthritis via Activation of Rho GTPase Signaling. Wei-xiang Peng, et al. Front Immunol. 2017;8:159. PMC5309251, Figure 5
Candidate Homo sapiens genes, from OCR of the figure and alias matching: ACTA1, ACTB, RAC1, WASF1, ACTG1, ACTA2, RHOA, ACTG2, ACTC1

Caption: Non-canonical signaling pathway of Shh. By coupling of G protein-coupled receptors, Smo modulates the activation of RhoA/ROCK (MYPT1) signaling through increasing/decreasing MLCP level to enhance/weaken traction force, which results in promoting/reducing rheumatoid arthritis (RA)-fibroblast-like synoviocytes (FLSs) migration. On the other side, Rac1 induces actin polymerization to promote RA-FLSs migration through its downstream protein such as WAVE/ARP2/3 complex. It is likely that Smo serves as a principal mediator of cytoskeletal tension in the process of cell migration.
